Pathway figure: Proposed pathway by which Gln activates PPARG in small bowel intestinal epithelial cells
Paper: Glutamine activates peroxisome proliferator-activated receptor-γ in intestinal epithelial cells via 15-S-HETE and 13-OXO-ODE: a novel mechanism. Kechen Ban, et al. Am J Physiol Gastrointest Liver Physiol. 2011 Sep;301(3):G547-G554. PMC3174542, F5

Caption: Proposed pathway by which Gln activates PPAR-γ in small bowel intestinal epithelial cells. PPAR-γ can act as a nuclear receptor for both linoleic acid and arachidonic acid. Arachidonic acid can either be metabolized by the cyclooxygenase pathway to 15-PGJ2 or the lipoxygenase pathway. Gln stimulation resulted in a decrease in 15-PGJ2. Alternatively, arachidonic acid can be metabolized to 15-S-hydroperoxyeicosatetraenoic acid (15-S-HPETE) and then 15-S-HETE. Linoleic acid can be metabolized to 13-S-hydroperoxyoctadecadienoic acid (13-S-HPODE) and then to 13-S-HODE. 13-HODE dehydrogenase then converts 13-S-HODE into 13-OXO-ODE. The common link between 15-S-HETE and 13-OXO-ODE is glutathione (GSH), which is involved in the production of these metabolic by-products, and itself is a metabolite of Gln via glutamate. In response to Gln stimulation, 15-S-HETE and 13-OXO-ODE then enter the nucleus, bind to the ligand binding domain (LBD), and activate PPAR-γ. Once activated, PPAR-γ heterodimerizes with the retinoid X receptor (RXR), and then this complex binds to a specific DNA element, PPRE, in the promoter of target genes where it can activate transcription (). DBD, DNA binding domain.
